EC 3.5.4.3: guanine deaminase (BRENDA) (part 3 of 3)
Reaction: guanine + H2O = xanthine + NH3

Chakraborty, S.; Shah, N.H.; Fishbein, J.C.; Hosmane, R.S. Investigations into specificity of azepinomycin for inhibition of guanase: discrimination between the natural heterocyclic inhibitor and its synthetic nucleoside analogues (2012), Bioorg. Med. Chem. Lett., 22, 7214-7218.
Organisms: Oryctolagus cuniculus
Natural substrates and products: guanine + H2O -> xanthine + NH3
Inhibitors (-): (6R)-6-hydroxy-3-beta-D-ribofuranosyl-3a,4,5,6,7,8a-hexahydroimidazo[4,5-e][1,4]diazepin-8(3H)-one (competitive inhibition); (6S)-6-hydroxy-3-beta-D-ribofuranosyl-3a,4,5,6,7,8a-hexahydroimidazo[4,5-e][1,4]diazepin-8(3H)-one (competitive inhibition); azepinomycin (competitive inhibition)
Ki: 0.0025 mM for azepinomycin (at 25°C and pH 7.4); 0.119 mM for (6S)-6-hydroxy-3-beta-D-ribofuranosyl-3a,4,5,6,7,8a-hexahydroimidazo[4,5-e][1,4]diazepin-8(3H)-one (at 25°C and pH 7.4); 0.129 mM for (6R)-6-hydroxy-3-beta-D-ribofuranosyl-3a,4,5,6,7,8a-hexahydroimidazo[4,5-e][1,4]diazepin-8(3H)-one (at 25°C and pH 7.4)
Source tissue: liver
Names used: GDA; guanase; Guanine aminohydrolase

Tantravedi, S.; Chakraborty, S.; Shah, N.H.; Fishbein, J.C.; Hosmane, R.S. Analogs of iso-azepinomycin as potential transition-state analog inhibitors of guanase: synthesis, biochemical screening, and structure-activity correlations of various selectively substituted imidazo[4,5-e][1,4]diazepines (2013), Bioorg. Med. Chem., 21, 4893-4903.
Organisms: Oryctolagus cuniculus
Natural substrates and products: guanine + H2O -> xanthine + NH3
Inhibitors (-): 1-(4-methoxybenzyl)-4-benzyl-5-ethoxy-4,5,6,7-tetrahydroimidazo[4,5-e][1,4]diazepin-8-(1H)-one; 1-(4-methoxybenzyl)-4-benzyl-5-methoxy-4,5,6,7-tetrahydroimidazo[4,5-e][1,4]diazepin-8(1H)-one; 3-(4-fluorobenzyl)-5-methoxy-4,5,6,7-tetrahydroimidazo[4,5-e][1,4]diazepin-8(3H)-one; 3-(4-methoxybenzyl)-5-ethoxy-4,5,6,7-tetrahydroimidazo[4,5-e][1,4]diazepin-8(3H)-one; 3-(4-methoxybenzyl)-5-methoxy-4,5,6,7-tetrahydroimidazo[4,5-e][1,4]diazepin-8(3H)-one; 3-benzyl-5-butoxy-4,5,6,7-tetrahydroimidazo[4,5-e][1,4]diazepin-8(3H)-one; 3-benzyl-5-ethoxy-4,5,6,7-tetrahydroimidazo[4,5-e][1,4]diazepin-8(3H)-one; 3-benzyl-5-hydroxy-4,5,6,7-tetrahydroimidazo[4,5-e][1,4]diazepin-8(3H)-one; 3-benzyl-5-methoxy-4,5,6,7-tetrahydroimidazo[4,5-e][1,4]diazepin-8(3H)-one; 4-benzyl-5-methoxy-4,5,6,7-tetrahydroimidazo[4,5-e][1,4]diazepin-8(3H)-one; 5-methoxy-1-(4-methoxybenzyl)-4,5,6,7-tetrahydroimidazo[4,5-e][1,4]diazepin-8(1H)-one; azepinomycin; iso-azepinomycin
Ki: 0.0088 mM for 4-benzyl-5-methoxy-4,5,6,7-tetrahydroimidazo[4,5-e][1,4]diazepin-8(3H)-one (at 25°C and pH 7.4); 0.021 mM for 3-benzyl-5-butoxy-4,5,6,7-tetrahydroimidazo[4,5-e][1,4]diazepin-8(3H)-one (at 25°C and pH 7.4); 0.0265 mM for 1-(4-methoxybenzyl)-4-benzyl-5-methoxy-4,5,6,7-tetrahydroimidazo[4,5-e][1,4]diazepin-8(1H)-one (at 25°C and pH 7.4); 0.0334 mM for 3-(4-methoxybenzyl)-5-ethoxy-4,5,6,7-tetrahydroimidazo[4,5-e][1,4]diazepin-8(3H)-one (at 25°C and pH 7.4); 0.0397 mM for 3-(4-fluorobenzyl)-5-methoxy-4,5,6,7-tetrahydroimidazo[4,5-e][1,4]diazepin-8(3H)-one (at 25°C and pH 7.4); 0.04 mM for 3-benzyl-5-hydroxy-4,5,6,7-tetrahydroimidazo[4,5-e][1,4]diazepin-8(3H)-one (at 25°C and pH 7.4); 0.0438 mM for 1-(4-methoxybenzyl)-4-benzyl-5-ethoxy-4,5,6,7-tetrahydroimidazo[4,5-e][1,4]diazepin-8-(1H)-one (at 25°C and pH 7.4); 0.047 mM for 3-benzyl-5-methoxy-4,5,6,7-tetrahydroimidazo[4,5-e][1,4]diazepin-8(3H)-one (at 25°C and pH 7.4); 0.0475 mM for 5-methoxy-1-(4-methoxybenzyl)-4,5,6,7-tetrahydroimidazo[4,5-e][1,4]diazepin-8(1H)-one (at 25°C and pH 7.4); 0.054 mM for 3-benzyl-5-ethoxy-4,5,6,7-tetrahydroimidazo[4,5-e][1,4]diazepin-8(3H)-one (at 25°C and pH 7.4); 2.5 mM for azepinomycin (at 25°C and pH 7.4)
Source tissue: liver
Names used: guanase

Stuer-Lauridsen, B.; Nygaard, P. Purine salvage in two halophilic archaea: characterization of salvage pathways and isolation of mutants resistant to purine analogs (1998), J. Bacteriol., 180, 457-463.
Organisms: Halobacterium salinarum, Haloferax volcanii
Substrates and products: guanine + H2O -> xanthine + NH3 [Halobacterium salinarum, Haloferax volcanii]
Specific activity: 530 µmol/min/mg (crude cell extract, pH 7.5, temperature not specified in the publication) [Halobacterium salinarum]; 1140 µmol/min/mg (crude cell extract, pH 7.5, temperature not specified in the publication) [Haloferax volcanii]
Function: metabolism (comparison of growth characteristics including intracellular protein levels, RNA content, and nucleotide pool sizes between the extreme halophile Halobacterium halobium and the moderate halophile Haloferax volcanii. The differences in the metabolism of purine bases and nucleosides and the sensitivity to purine analogs between the two halobacteria are reflected in differences in purine enzyme levels) [Halobacterium salinarum, Haloferax volcanii]

Trautwein-Schult, A.; Jankowska, D.; Cordes, A.; Hoferichter, P.; Klein, C.; Matros, A.; Mock, H.P.; Baronian, K.; Bode, R.; Kunze, G. Arxula adeninivorans recombinant guanine deaminase and its application in the production of food with low purine content (2014), J. Mol. Microbiol. Biotechnol., 24, 67-81.
Organisms: Blastobotrys adeninivorans, Blastobotrys adeninivorans LS3
Natural substrates and products: guanine + H2O <=> xanthine + NH3 (100% activity) [Blastobotrys adeninivorans, Blastobotrys adeninivorans LS3]
Substrates and products: 2,6-diaminopurine + H2O -> ? (the native enzyme shows 107% activity and the recombinant enzyme 98% activity compared to guanine) [Blastobotrys adeninivorans]; 2-amino-6-chloropurine + H2O -> 6-chloro-9H-purin-2-ol + NH3 (the native enzyme shows 93% activity and the recombinant enzyme 88% activity compared to guanine) [Blastobotrys adeninivorans]; 8-azaguanine + H2O -> 8-azaxanthine + NH3 (the native enzyme shows 99% activity and the recombinant enzyme 95% activity compared to guanine) [Blastobotrys adeninivorans, Blastobotrys adeninivorans LS3]; 8-azaxanthine + H2O -> ? (the native enzyme shows 95% activity and the recombinant enzyme 88% activity compared to guanine) [Blastobotrys adeninivorans]; adenine + H2O -> allopurinol + NH3 (the native enzyme shows 102% activity and the recombinant enzyme 85% activity compared to guanine) [Blastobotrys adeninivorans, Blastobotrys adeninivorans LS3]; adenosine + H2O -> inosine + NH3 (the native enzyme shows 98% activity and the recombinant enzyme 91% activity compared to guanine) [Blastobotrys adeninivorans, Blastobotrys adeninivorans LS3]; guanosine + H2O -> ? (the native enzyme shows 48% activity and the recombinant enzyme 70% activity compared to guanine) [Blastobotrys adeninivorans]; hypoxanthine + H2O -> ? (the native enzyme shows 100% activity and the recombinant enzyme 87% activity compared to guanine) [Blastobotrys adeninivorans]; uric acid + H2O -> ? (the native enzyme shows 89% activity and the recombinant enzyme 86% activity compared to guanine) [Blastobotrys adeninivorans, Blastobotrys adeninivorans LS3]; xanthine + H2O -> ? (the native enzyme shows 01% activity and the recombinant enzyme 87% activity compared to guanine) [Blastobotrys adeninivorans]
Metals and ions: Cu2+ (at 1 mM Cu2+, the native enzyme shows about 80% inhibition and the recombinant enzyme almost complete (99%) inhibition) [Blastobotrys adeninivorans]; Hg2+ (complete inhibition at 1 mM) [Blastobotrys adeninivorans]; not influenced by Ca2+, Fe3+, K+, Mg2+, Ni2+, and Zn2+ [Blastobotrys adeninivorans]
Inhibitors (-): not inhibited by EDTA, 1,10-phenanthroline, dithiothreitol, L-cysteine, and phenylmethylsulfonyl fluoride [Blastobotrys adeninivorans]
KM: 0.026 mM for guanine (recombinant enzyme, at pH 6.0 and 37°C) [Blastobotrys adeninivorans]; 0.056 mM for guanine (native enzyme, at pH 6.0 and 37°C) [Blastobotrys adeninivorans]
kcat: 1.5 s-1 for guanine (recombinant enzyme, at pH 6.0 and 37°C) [Blastobotrys adeninivorans]; 3.9 s-1 for guanine (native enzyme, at pH 6.0 and 37°C) [Blastobotrys adeninivorans]
Specific activity: 0.1 µmol/min/mg (crude extract, at pH 6.0 and 37°C) [Blastobotrys adeninivorans]; 4.7 µmol/min/mg (after 51.5fold purification, at pH 6.0 and 37°C) [Blastobotrys adeninivorans]
Expression: up-regulated (immediately after the shift of cells into media with purine as nitrogen source, the enzyme transcript level increases and reached maximum level at 2 h with adenine and 4 h with hypoxanthine, after which transcription fell to the basal level) [Blastobotrys adeninivorans]
Localisation: cytoplasm [Blastobotrys adeninivorans]; vacuole [Blastobotrys adeninivorans]
Subunits: homodimer (2 * 53000, calculated from amino acid sequence) [Blastobotrys adeninivorans]; homodimer (2 * 55000, SDS-PAGE and MALDI-TOF mass spectrometry) [Blastobotrys adeninivorans]
Molecular weight: 53000 Da (2 * 53000, calculated from amino acid sequence) [Blastobotrys adeninivorans]; 55000 Da (2 * 55000, SDS-PAGE and MALDI-TOF mass spectrometry) [Blastobotrys adeninivorans]; 100000-110000 Da (recombinant and native enzyme, gel filtration) [Blastobotrys adeninivorans]
pH optimum: 6.5 (the native enzyme shows optimal pH values of 6.5 and 8.0 while the recombinant enzyme has a single pH optimum at pH 6.5) [Blastobotrys adeninivorans]; 8 (the native enzyme shows optimal pH values of 6.5 and 8.0) [Blastobotrys adeninivorans]
Temperature optimum: 55 °C [Blastobotrys adeninivorans]
pI: 5.7 (calculated from amino acid sequence) [Blastobotrys adeninivorans]
pH stability: 6.5-8 (native and recombinant enzymes are stable during incubation for 1 h at 37°C with pH in the range of 6.5-8.0) [Blastobotrys adeninivorans]
Thermal stability: 30 °C (the native enzyme remains stable for 1 h at up to 30°C) [Blastobotrys adeninivorans]; 60 °C (the recombinant enzyme remains stable for 1 h at up to 60°C) [Blastobotrys adeninivorans]
Storage: -20°C, 28 days, 123% activity [Blastobotrys adeninivorans]; -20°C, with 20% (v/v) glycine, 28 days, 65% residual activity [Blastobotrys adeninivorans]; 22°C, 28 days, 34% residual activity [Blastobotrys adeninivorans]; 4°C, 28 days, 44% residual activity [Blastobotrys adeninivorans]
Cloning: expressed in Arxula adeninivorans strain G1212 [Blastobotrys adeninivorans]
Purification: heat precipitation, DEAE Sepharose column chromatography, and Superdex 200 gel filtration [Blastobotrys adeninivorans]
Names used: Agdap [Blastobotrys adeninivorans]; GDA [Blastobotrys adeninivorans]; Guanine aminohydrolase [Blastobotrys adeninivorans]

Shek, R.; Hilaire, T.; Sim, J.; French, J.B. Structural determinants for substrate selectivity in guanine deaminase enzymes of the amidohydrolase superfamily (2019), Biochemistry, 58, 3280-3292 .
Organisms: Escherichia coli, Saccharomyces cerevisiae
Protein: guaD (P76641) [Escherichia coli]; GUD1 (Q07729) [Saccharomyces cerevisiae]
Substrates and products: 1-methylguanine + H2O -> 1-methylxanthine + NH3 [Escherichia coli]; 8-azaguanine + H2O -> 8-azaxanthine + NH3 [Escherichia coli]; ammeline + H2O -> ? + NH3 [Escherichia coli, Saccharomyces cerevisiae]; guanine + H2O -> xanthine + NH3 [Escherichia coli, Saccharomyces cerevisiae]; 9-methylguanine, 6-O-methylguanine, 6-thioguanine, and 2,6-diaminopurine, also exhibit measurable activity but turn over very slowly, i.e. below 0.001 per s [Escherichia coli]
Metals and ions: Zinc (GuaD possesses a single zinc cation with trigonal bipyrimidal coordination geometry within its active site) [Escherichia coli]; Zinc (Gud1 possesses a single zinc cation with trigonal bipyrimidal coordination geometry within its active site) [Saccharomyces cerevisiae]
KM: 0.061 mM for guanine (wild-type, pH 7.5, 25°C) [Saccharomyces cerevisiae]; 0.08 mM for guanine (mutant W101H, pH 7.5, 25°C) [Escherichia coli]; 0.14 mM for guanine (mutant A386S, pH 7.5, 25°C) [Escherichia coli]; 0.21 mM for guanine (wild-type, pH 7.5, 25°C) [Escherichia coli]; 0.21 mM for guanine (mutant F210A, pH 7.5, 25°C) [Escherichia coli]; 0.93 mM for 1-methylguanine (wild-type, pH 7.5, 25°C) [Escherichia coli]; 1 mM for 8-Azaguanine (wild-type, pH 7.5, 25°C) [Escherichia coli]; 1.2 mM for ammeline (wild-type, pH 7.5, 25°C) [Escherichia coli]; 2.6 mM for ammeline (wild-type, pH 7.5, 25°C) [Saccharomyces cerevisiae]
kcat: 0.08 s-1 for 1-methylguanine (wild-type, pH 7.5, 25°C) [Escherichia coli]; 0.13 s-1 for guanine (mutant W101H, pH 7.5, 25°C) [Escherichia coli]; 0.14 s-1 for guanine (mutant F210A, pH 7.5, 25°C) [Escherichia coli]; 0.39 s-1 for guanine (mutant A386S, pH 7.5, 25°C) [Escherichia coli]; 1 s-1 for ammeline (wild-type, pH 7.5, 25°C) [Escherichia coli]; 2.8 s-1 for guanine (wild-type, pH 7.5, 25°C) [Escherichia coli]; 2.8 s-1 for ammeline (wild-type, pH 7.5, 25°C) [Saccharomyces cerevisiae]; 7 s-1 for 8-Azaguanine (wild-type, pH 7.5, 25°C) [Escherichia coli]; 8.9 s-1 for guanine (wild-type, pH 7.5, 25°C) [Saccharomyces cerevisiae]
kcat/KM: 0.086 mM-1 s-1 for 1-methylguanine (wild-type, pH 7.5, 25°C) [Escherichia coli]; 0.7 mM-1 s-1 for guanine (mutant F210A, pH 7.5, 25°C) [Escherichia coli]; 0.83 mM-1 s-1 for ammeline (wild-type, pH 7.5, 25°C) [Escherichia coli]; 1.1 mM-1 s-1 for ammeline (wild-type, pH 7.5, 25°C) [Saccharomyces cerevisiae]; 1.5 mM-1 s-1 for guanine (mutant W101H, pH 7.5, 25°C) [Escherichia coli]; 2.8 mM-1 s-1 for guanine (mutant A386S, pH 7.5, 25°C) [Escherichia coli]; 7 mM-1 s-1 for 8-Azaguanine (wild-type, pH 7.5, 25°C) [Escherichia coli]; 13 mM-1 s-1 for guanine (wild-type, pH 7.5, 25°C) [Escherichia coli]; 150 mM-1 s-1 for guanine (wild-type, pH 7.5, 25°C) [Saccharomyces cerevisiae]
Variants: A386S (4.8fold decrease in kcat/Km value) [Escherichia coli]; D327L (no residual activity) [Escherichia coli]; E240D (no residual activity) [Escherichia coli]; F210A (20fold decrease in kcat/Km value) [Escherichia coli]; H237R (no residual activity) [Escherichia coli]; L305A (no residual activity) [Escherichia coli]; Q87N (no residual activity) [Escherichia coli]; W101H (8.9fold decrease in kcat/Km value) [Escherichia coli]
Crystal structure: GuaD retains the overall TIM barrel tertiary structure conserved among amidohydrolase enzymes. GuaD also possesses a single zinc cation with trigonal bipyrimidal coordination geometry within its active site [Escherichia coli]; Gud1 retains the overall TIM barrel tertiary structure conserved among amidohydrolase enzymes. Gud1 also possesses a single zinc cation with trigonal bipyrimidal coordination geometry within its active site [Saccharomyces cerevisiae]
Cloning: expression in Escherichia coli [Escherichia coli, Saccharomyces cerevisiae]
Names used: guaD [Escherichia coli]; GUD1 [Saccharomyces cerevisiae]; YgfP [Escherichia coli]

Mahor, D.; Prasad, G.S. Biochemical characterization of Kluyveromyces lactis adenine deaminase and guanine deaminase and their potential application in lowering purine content in beer (2018), Front. Bioeng. Biotechnol., 6, 180 .
Organisms: Kluyveromyces lactis, Kluyveromyces lactis MTCC 458
Substrates and products: 6-thioguanine + H2O -> 6-thioxanthine + NH3 [Kluyveromyces lactis]; 8-azaxanthine + H2O -> 8-azaxanthine + HCl [Kluyveromyces lactis]; guanine + H2O -> xanthine + NH3 (preferred substrate) [Kluyveromyces lactis, Kluyveromyces lactis MTCC 458]
KM: 0.083 mM for guanine (pH 6.0, 30°C) [Kluyveromyces lactis]
kcat: 7.3 s-1 for guanine (pH 6.0, 30°C) [Kluyveromyces lactis]
kcat/KM: 870 mM-1 s-1 for guanine (pH 6.0, 30°C) [Kluyveromyces lactis]
Subunits: monomer (x * 55000, SDS-PAGE) [Kluyveromyces lactis]
Molecular weight: 10600 Da (gel filtration) [Kluyveromyces lactis]
pH optimum: 7 [Kluyveromyces lactis]
pH range: 6-9 [Kluyveromyces lactis]
Temperature optimum: 25 °C [Kluyveromyces lactis]
Storage: 4°C, 50 mM Tris, 100 mM NaCl, 10% glycerol and pH 7.0, stable for a month [Kluyveromyces lactis]
Cloning: expression in Escherichia coli [Kluyveromyces lactis]
Application: food industry (in beer samples treated with adenine deaminase and guanine deaminase, the adenine concentration in beer drops 66-67% and guanine concentration in beer drops from 68.8 microM to a minimal amount) [Kluyveromyces lactis]
Names used: GDA [Kluyveromyces lactis]; KLLAOD9492 [Kluyveromyces lactis]

Gotarkar, D.; Longkumer, T.; Yamamoto, N.; Nanda, A.K.; Iglesias, T.; Li, L.F.; Miro, B.; Blanco Gonzalez, E.; Montes Bayon, M.; Olsen, K.M.; Hsing, Y.C.; Kohli, A. A drought-responsive rice amidohydrolase is the elusive plant guanine deaminase with the potential to modulate the epigenome (2021), Physiol. Plant., 172, 1853-1866.
Organisms: Oryza sativa Japonica Group
Protein: Os12g0468600 (Q2QRA2)
Substrates and products: 2'-deoxyadenosine + H2O -> 2'-deoxyinosine + NH3; guanine + H2O -> xanthine + NH3; no substrates: adenine, adenosine, 5'-deoxyadenosine, 5'-deoxy-5'-(methylthio)adenosine, guanosine, S-adenosyl homocysteine, xanthosine, and atrazine
Function: physiological function (knockout of GDA1 leads to increased levels of guanine. Knockout induces a decrease in SAM, SAH and adenosine and an increase in rice genome methylation)
Names used: GDA1; Os12g28270 (locus name)